nop56 (ZFIN:ZDB-GENE-040109-1)
GO-CAM causal activity model. Organism: Danio rerio.

Annotated activities:
- nop56 acts causally upstream of or within heart development [PMID 19652097]